MNXR203532: chlorogenate caffeoyltransferase

Reaction: 3,5-di-O-caffeoyl quinate + L-quinate = 2 chlorogenate
Mass and charge balanced.
Compounds:
- 3,5-di-O-caffeoyl quinate (MNXM101777; chebi:231591), C25H23O12, charge -1, SMILES O=C(/C=C/C1=CC=C(O)C(O)=C1)O[C@@H]1C[C@](O)(C(=O)[O-])C[C@@H](OC(=O)/C=C/C2=CC(O)=C(O)C=C2)[C@H]1O
- L-quinate (MNXM736788; chebi:29751), C7H11O6, charge -1, SMILES O=C([O-])[C@]1(O)C[C@@H](O)[C@@H](O)[C@H](O)C1
- chlorogenate (MNXM727308; chebi:57644), C16H17O9, charge -1, SMILES O=C(/C=C/C1=CC(O)=C(O)C=C1)O[C@@H]1C[C@](O)(C(=O)[O-])C[C@@H](O)[C@H]1O
EC numbers: 2.3.1.324 (chlorogenate caffeoyltransferase)

The same reaction in each source database:
- Rhea 82243: 2 chlorogenate = 3,5-di-O-caffeoyl quinate + L-quinate
